RHEA:47508: 3beta-hydroxycholanate 3-dehydrogenase (NAD(+))

Enzyme classification: EC 1.1.1.391, 3beta-hydroxycholanate 3-dehydrogenase (NAD(+))
Equation: 3-oxo-5beta-cholan-24-oate + NADH + H(+) = isolithocholate + NAD(+)
Left side:
- 3-oxo-5beta-cholan-24-oate [3-oxo-5β-cholanate]: CHEBI:11867; formula C24H37O3, charge -1; SMILES C[C@H](CCC(=O)[O-])[C@H]1CC[C@H]2[C@@H]3CC[C@@H]4CC(=O)CC[C@]4(C)[C@H]3CC[C@]12C
- NADH [NADH(2−)]: CHEBI:57945; formula C21H27N7O14P2, charge -2; SMILES NC(=O)C1=CN([C@@H]2O[C@H](COP(=O)([O-])OP(=O)([O-])OC[C@H]3O[C@@H](n4cnc5c(N)ncnc54)[C@H](O)[C@@H]3O)[C@@H](O)[C@H]2O)C=CC1
- H(+) [hydron]: CHEBI:15378; formula H, charge 1; SMILES [H+]
Right side:
- isolithocholate: CHEBI:87728; formula C24H39O3, charge -1; SMILES C[C@H](CCC(=O)[O-])[C@H]1CC[C@H]2[C@@H]3CC[C@@H]4C[C@@H](O)CC[C@]4(C)[C@H]3CC[C@]12C
- NAD(+) [NAD(1−)]: CHEBI:57540; formula C21H26N7O14P2, charge -1; SMILES NC(=O)c1ccc[n+]([C@@H]2O[C@H](COP(=O)([O-])OP(=O)([O-])OC[C@H]3O[C@@H](n4cnc5c(N)ncnc54)[C@H](O)[C@@H]3O)[C@@H](O)[C@H]2O)c1
Reaction SMILES (left to right): [H][C@]12CC[C@]3([H])[C@]([H])(CC[C@@]4(C)[C@@]3([H])CC[C@]4([H])[C@H](C)CCC(=O)[O-])[C@@]1(C)CCC(=O)C2.NC(=O)C1=CN([C@@H]2O[C@H](COP(=O)([O-])OP(=O)([O-])OC[C@H]3O[C@@H](N4C=NC5=C4N=CN=C5N)[C@H](O)[C@@H]3O)[C@@H](O)[C@H]2O)C=CC1.[H+]>>[H][C@]12CC[C@]3([H])[C@]([H])(CC[C@@]4(C)[C@@]3([H])CC[C@]4([H])[C@H](C)CCC(=O)[O-])[C@@]1(C)CC[C@H](O)C2.NC(=O)C1=CC=C[N+]([C@@H]2O[C@H](COP(=O)([O-])OP(=O)([O-])OC[C@H]3O[C@@H](N4C=NC5=C4N=CN=C5N)[C@H](O)[C@@H]3O)[C@@H](O)[C@H]2O)=C1
Status: approved, chemically balanced.
Cross-references: MetaCyc RXN-17409

Enzymes curated in Swiss-Prot (2 proteins, 1 organisms):
- Eggerthella lenta (strain ATCC 25559 / DSM 2243 / CCUG 17323 / JCM 9979 / KCTC 3265 / NCTC 11813 / VPI 0255 / 1899 B) (Eubacterium lentum): Elen_1325, 3beta-hydroxysteroid dehydrogenase 2 (C8WGQ3; physiological direction left-to-right; experimental; PMID:26192599); Elen_0198, 3beta-hydroxysteroid dehydrogenase 1 (C8WJW0; physiological direction left-to-right; experimental; PMID:26192599)

Literature: PMID:2752021, PMID:26192599, PMID:2764572
